Pathway figure: Simplified schematic of the kynurenine pathway
Paper: Tryptophan Metabolites Are Associated With Symptoms and Nigral Pathology in Parkinson's Disease. Patrick L. Heilman, et al. Mov Disord. 2020 Nov;35(11):2028-2037. PMC7754343, F1
Text mining of the figure suggests these Homo sapiens genes: IDO2, IDO1, ID2, TDO2, KYNU, KMO, NAMPT, QPRT, ACMSD

Caption: Simplified schematic of the kynurenine pathway. IDO, indoleamine 2,3‐dioxygenase; TDO, tryptophan 2,3‐dioxygenase; KAT, kynurenine amino transferase; KYNU, kynureninase; KMO, kynurenine 3‐monooxygenase; 3‐HAO, 3‐hydroxyanthranilic acid 3,4‐dioxygenase; ACMSD, α‐amino‐β‐carboxymuconate‐ε‐semialdehyde decarboxylase; QPRT, quinolinate phosphoribosyl transferase; NAD, nicotinamide dinucleotide. Metabolites shaded in blue are known to have neuroactive properties. Metabolites with abbreviations were analyzed in this study. [Color figure can be viewed at wileyonlinelibrary.com]
